superpathway of testosterone and androsterone degradation

Source: MetaCyc pathway diagram

Identifier: PWY-6937

Processes:
1. testosterone + NAD(P)+ => NAD(P)H + H+ + androst-4-ene-3,17-dione
   catalysed by: Hsd
2. 5α-androstane-3,17-dione + A => A(H2) + androst-4-ene-3,17-dione
   catalysed by: TesI [plasma membrane]
3. androst-4-ene-3,17-dione + A => androsta-1,4-diene-3,17-dione + A(H2)
   catalysed by: KstD (needs or is activated by 17-β-hydroxy-5-α-androstan-3-one); KSTD1; TesH
4. H+ + NADH + O2 + androsta-1,4-diene-3,17-dione => NAD+ + 9α-hydroxyandrosta-1,4-diene-3,17-dione + H2O
   catalysed by: 3-ketosteroid 9α-hydroxylase (KshA, KshB); 3-ketosteroid 9α-hydroxylase reductase component; 3-ketosteroid 9α-hydroxylase complex (KshA, KshB) (needs or is activated by FAD, a Rieske [2Fe-2S] iron-sulfur cluster, a [2Fe-2S] iron-sulfur cluster, Fe2+) (inhibited by o-phenanthroline, Zn2+)
5. 9α-hydroxyandrosta-1,4-diene-3,17-dione => 3-hydroxy-9,10-secoandrosta-1,3,5(10)-triene-9,17-dione
6. O2 + 3-hydroxy-9,10-secoandrosta-1,3,5(10)-triene-9,17-dione + FMNH2 => H2O + 3,4-dihydroxy-9,10-secoandrosta-1,3,5(10)-triene-9,17-dione + H+ + FMN
   catalysed by: HsaA
7. 3,4-dihydroxy-9,10-secoandrosta-1,3,5(10)-triene-9,17-dione + O2 => (1E,2Z)-3-hydroxy-5,9,17-trioxo-4,5:9,10-disecoandrosta-1 (10),2-dien-4-oate + H+
   catalysed by: HsaC; TesB
8. (1E,2Z)-3-hydroxy-5,9,17-trioxo-4,5:9,10-disecoandrosta-1 (10),2-dien-4-oate + H2O => 3-[(3aS,4S,7aS)-7a-methyl-1,5-dioxo-octahydro-1H-inden-4-yl]propanoate + (2Z,4Z)-2-hydroxyhexa-2,4-dienoate + H+
   catalysed by: HsaD; TesD
9. coenzyme A + ATP + 3-[(3aS,4S,7aS)-7a-methyl-1,5-dioxo-octahydro-1H-inden-4-yl]propanoate => 3-[(3aS,4S,7aS)-7a-methyl-1,5-dioxo-octahydro-1H-inden-4-yl]propanoyl-CoA + AMP + diphosphate
   catalysed by: ro04595; medium-chain acyl-CoA synthetase [peroxisomal membrane]; Rv3561
10. 3-[(3aS,4S,7aS)-7a-methyl-1,5-dioxo-octahydro-1H-inden-4-yl]propanoyl-CoA + H+ + NADPH => 5-hydroxy-3-[(3aS,4S,5R,7aS)-7a-methyl-1,5-dioxo-octahydro-1H-inden-4-yl]propanoyl-CoA + NADP+
11. 5-hydroxy-3-[(3aS,4S,5R,7aS)-7a-methyl-1,5-dioxo-octahydro-1H-inden-4-yl]propanoyl-CoA + A => A(H2) + (2E)-3-[(3aS,4S,5R,7aS)-5-hydroxy-7a-methyl-1-oxo-octahydro-1H-inden-4-yl]prop-2-enoyl-CoA
   catalysed by: 07030; Rv3560c
12. (2E)-3-[(3aS,4S,5R,7aS)-5-hydroxy-7a-methyl-1-oxo-octahydro-1H-inden-4-yl]prop-2-enoyl-CoA + H2O => 3-[(3aS,4S,5R,7aS)-5-hydroxy-7a-methyl-1-oxo-octahydro-1H-inden-4-yl]-3-hydroxypropanoyl-CoA
13. 3-[(3aS,4S,5R,7aS)-5-hydroxy-7a-methyl-1-oxo-octahydro-1H-inden-4-yl]-3-hydroxypropanoyl-CoA + NAD+ => 3-[(3aS,4S,5R,7aS)-5-hydroxy-7a-methyl-1-oxo-octahydro-1H-inden-4-yl]-3-oxopropanoyl-CoA + H+ + NADH
14. 3-[(3aS,4S,5R,7aS)-5-hydroxy-7a-methyl-1-oxo-octahydro-1H-inden-4-yl]-3-oxopropanoyl-CoA + H2O => acetyl-CoA + 3-[(3aS,4S,5R,7aS)-5-hydroxy-7a-methyl-1-oxo-octahydro-1H-indene-4-carboxylate
15. H2O + (2Z,4Z)-2-hydroxyhexa-2,4-dienoate => (S)-4-hydroxy-2-oxohexanoate
   catalysed by: HsaE; TesE
16. (S)-4-hydroxy-2-oxohexanoate => 1-propanal + pyruvate
   catalysed by: HsaF; TesG
17. 1-propanal + NAD+ + coenzyme A <=> propanoyl-CoA + H+ + NADH
   catalysed by: acetaldehyde dehydrogenase; TesF; HsaG; PduP
18. 5α-androstane-3,17-dione + NAD(P)H + H+ => androsterone + NAD(P)+
   catalysed by: 3α hydroxysteroid dehydrogenase III; CDR [cytoplasm]; HsdA; DD-3
